MNXR193529: reaction in the MetaNetX namespace

Reaction: UDP (MNXM1102128) + alpha-D-GlcNAc-(1->4)-alpha-L-Rha-(1->3)-alpha-D-GlcNAc-PP-undecaprenol (MNXM1132588) + H(+) (MNXM1) = UDP-N-acetyl-alpha-D-glucosamine (MNXM1104529) + alpha-L-Rha-(1->3)-alpha-D-GlcNAc-PP-Und (MNXM1132507)
Mass and charge balanced.
Compounds:
- UDP (MNXM1102128; chebi:58223), C9H11N2O12P2, charge -3, SMILES O=C1C=CN([C@@H]2O[C@H](COP(=O)([O-])OP(=O)([O-])[O-])[C@@H](O)[C@H]2O)C(=O)N1
- alpha-D-GlcNAc-(1->4)-alpha-L-Rha-(1->3)-alpha-D-GlcNAc-PP-undecaprenol (MNXM1132588; metacycM:CPD-23854), C77H126N2O21P2, charge -2, SMILES CC(=O)N[C@H]1[C@@H](O[C@@H]2[C@@H](O)[C@@H](O)[C@H](O[C@H]3[C@H](O)[C@@H](CO)O[C@H](OP(=O)([O-])OP(=O)([O-])OC/C=C(/C)CC/C=C(/C)CC/C=C(/C)CC/C=C(/C)CC/C=C(/C)CC/C=C(/C)CC/C=C(/C)CC/C=C(/C)CC/C=C(\C)CC/C=C(\C)CCC=C(C)C)[C@@H]3NC(C)=O)O[C@H]2C)O[C@H](CO)[C@@H](O)[C@@H]1O
- H(+) (MNXM1; mnx:PROTON), H, charge 1, SMILES [H+]
- UDP-N-acetyl-alpha-D-glucosamine (MNXM1104529; chebi:57705), C17H25N3O17P2, charge -2, SMILES CC(=O)N[C@H]1[C@@H](OP(=O)([O-])OP(=O)([O-])OC[C@H]2O[C@@H](N3C=CC(=O)NC3=O)[C@H](O)[C@@H]2O)O[C@H](CO)[C@@H](O)[C@@H]1O
- alpha-L-Rha-(1->3)-alpha-D-GlcNAc-PP-Und (MNXM1132507; metacycM:CPD-23764), C69H113NO16P2, charge -2, SMILES CC(=O)N[C@H]1[C@@H](OP(=O)([O-])OP(=O)([O-])OC/C=C(/C)CC/C=C(/C)CC/C=C(/C)CC/C=C(/C)CC/C=C(/C)CC/C=C(/C)CC/C=C(/C)CC/C=C(/C)CC/C=C(\C)CC/C=C(\C)CCC=C(C)C)O[C@H](CO)[C@@H](O)[C@@H]1O[C@@H]1O[C@@H](C)[C@H](O)[C@@H](O)[C@H]1O
EC numbers: 2.4.1

The same reaction in each source database:
- MetaCyc RXN-21920: UDP-N-acetyl-alpha-D-glucosamine + alpha-L-Rha-(1->3)-alpha-D-GlcNAc-PP-Und => UDP + alpha-D-GlcNAc-(1->4)-alpha-L-Rha-(1->3)-alpha-D-GlcNAc-PP-undecaprenol + H+
